Mitogen-activated protein kinase FUS3 (FUS3, YBL016W, UniProt P16892); also called MAP kinase FUS3

Organism: Saccharomyces cerevisiae S288C
EC: 2.7.11.24
General function: protein phosphorylation
Specific function: Together with closely related KSS1, FUS3 is the final kinase in the signal transduction cascade regulating activation/repression of the mating and filamentation pathways, induced by pheromone and nitrogen/carbon limitation, respectively. Phosphorylated FUS3 activates the mating but suppresses the filamentation pathway, whereas activated KSS1 activates both pathways. Pheromone-activated FUS3 functions by inhibiting the binding of the transcriptional activator STE12 to filamentation specific genes while inducing its binding to and activity at mating specific genes. Non-activated FUS3 has a repressive effect on STE12 transcriptional activity. KSS1 can partially compensate for the lack of FUS3 but mating efficiency is reduced and the filamentation program is partially activated upon pheromone signaling. FUS3 phosphorylates STE7, STE5, FAR1, DIG1, DIG2 and STE12.

Pathways:
Stress-activated signalling pathways: pheromone stress test 1 (PW012843)

Gene Ontology:
Function: pheromone-dependent signal transduction involved in conjugation with cellular fusion; nucleus; cytoplasm; cell division; mating projection tip; invasive growth in response to glucose limitation; protein phosphorylation; periplasmic space; MAP kinase activity; identical protein binding; cell cycle arrest; mitotic nuclear division; negative regulation of MAPK cascade; negative regulation of transposition, RNA-mediated; positive regulation of protein export from nucleus; ATP binding; protein autophosphorylation